Curated chemical-gene interactions, Comparative Toxicogenomics Database
Organism: Homo sapiens

Interactions in context:
- the compound binds to and results in decreased activity of TACR1 protein (PMID 21229983)
- the compound inhibits the reaction [vofopitant binds to TACR1 protein] (PMID 21229983)

Compound: casopitant (MeSH C531951)
